Text mining of the figure suggests these Homo sapiens genes: TNF, IRF6, NFKB1, BCKDHA, NLRP3, IL1B, IL18, ATP8A2, STS, PYCARD, FLNA, GYPA, GYPB, GYPE

Caption: Schematic presentation of MNS-alleviated inflammatory responses. LPS/TNF-α promoted the activation of the NF-κB pathway, increased the transcription of NLRP3, Pro–IL-1β, and Pro–IL-18. NLRP3 responded to stimuli (ATP, MSU, and silica), induced K+ efflux, and ASC and pro–caspase-1 were recruited to assemble and form NLRP3 oligomerization with the active caspase-1. Pro-IL-1β and pro-IL-18 are cleaved into mature forms by caspase-1 following NLRP3 inflammasome activation. IL-1β and other cytokines were released to induce the aggregation of mononuclear/macrophages and Th cell differentiation. When administered with MNS, NLRP3 inflammasome activation was prevented and cytokine maturation release was reduced, thereby alleviating the inflammatory response.
Paper: 3,4-Methylenedioxy-β-Nitrostyrene Alleviates Dextran Sulfate Sodium–Induced Mouse Colitis by Inhibiting the NLRP3 Inflammasome. Juanjuan Zheng, et al. Front Pharmacol. 2022;13:866228. PMC9240698, F6
Pathway figure: 3,4-Methylenedioxy-Beta-Nitrostyrene Alleviates Dextran Sulfate Sodium–Induced Mouse Colitis by Inhibiting the NLRP3 Inflammasome
